Ortholog: 2-furoate---CoA ligase
KEGG ortholog K16876
Symbol: hmfD
EC: 6.2.1.31

Reactions catalysed
ATP + 2-Furoate + CoA <=> AMP + Diphosphate + 2-Furoyl-CoA (R02986)

Pathways
Furfural degradation (map00365)
Metabolic pathways (map01100)
Microbial metabolism in diverse environments (map01120)

Functional classification
Enzymes > 6. Ligases > 6.2  Forming carbon-sulfur bonds > 6.2.1  Acid-thiol ligases > 6.2.1.31  2-furoate---CoA ligase

Cross-references
GO: 0047541

References
Koopman F et al. Identification and characterization of the furfural and 5-(hydroxymethyl)furfural degradation pathways of Cupriavidus basilensis HMF14. Proc Natl Acad Sci U S A 107:4919-24 (2010) doi:10.1073/pnas.0913039107
